Caption: Shared sub-graphs at the intersection of distinct Pathway Commons resources. Maximal biclique analysis can rapidly isolate sub-pathways that are common between differing data sources, such as the BMP signaling pathway in this example. The Reactome BMP signaling pathway is shown along with the sub-graph in common with the HumanCyc
Paper: Identifying common components across biological network graphs using a bipartite data model. EJ Baker, et al. BMC Proc. 2014;8(Suppl 6):S4-S4. PMC4202189, F5
Pathway figure: Shared sub-graphs at the intersection of distinct Pathway Commons resources
